MNXR119241: monocyclic monoterpene ketone monooxygenase

Reaction: 1-hydroxylimonen-2-one (MNXM3782) + O2 (MNXM735438) + NADPH (MNXM738702) = NADP(+) (MNXM5) + 3-isopropenyl-6-oxoheptanoate (MNXM6091) + H2O (WATER)
Mass and charge balanced.
Compounds:
- 1-hydroxylimonen-2-one (MNXM3782; chebi:50246), C10H16O2, charge 0, SMILES C=C(C)C1CCC(C)(O)C(=O)C1
- O2 (MNXM735438; chebi:15379), O2, charge 0, SMILES O=O
- NADPH (MNXM738702; chebi:57783), C21H26N7O17P3, charge -4, SMILES NC(=O)C1=CN([C@@H]2O[C@H](COP(=O)([O-])OP(=O)([O-])OC[C@H]3O[C@@H](N4C=NC5=C4N=CN=C5N)[C@H](OP(=O)([O-])[O-])[C@@H]3O)[C@@H](O)[C@H]2O)C=CC1
- NADP(+) (MNXM5; chebi:58349), C21H25N7O17P3, charge -3, SMILES NC(=O)C1=CC=C[N+]([C@@H]2O[C@H](COP(=O)([O-])OP(=O)([O-])OC[C@H]3O[C@@H](N4C=NC5=C4N=CN=C5N)[C@H](OP(=O)([O-])[O-])[C@@H]3O)[C@@H](O)[C@H]2O)=C1
- 3-isopropenyl-6-oxoheptanoate (MNXM6091; chebi:64234), C10H15O3, charge -1, SMILES C=C(C)C(CCC(C)=O)CC(=O)[O-]
- H2O (WATER; mnx:WATER), H2O, charge 0, SMILES [H]O[H]
EC numbers: 1.14.13.105 (monocyclic monoterpene ketone monooxygenase)

The same reaction in each source database:
- MetaCyc RXN-15253: a 1-hydroxymenth-8-en-2-one + dioxygen + NADPH => a 3-isopropenyl-6-oxoheptanoate + H2O + NADP+
- Rhea 55004: 1-hydroxylimonen-2-one + NADPH + O2 = 3-isopropenyl-6-oxoheptanoate + NADP(+) + H2O
- ModelSEED rxn40639: NADPH + O2 + 1-Hydroxy-2-oxolimonenes = H2O + NADP + 3-Isopropenyl-6-oxoheptanoates
